ASB14: innate immunity interactions
Curated in InnateDB. Organism: Homo sapiens.

- Complex of 7 interactors (physical association). anti tag coimmunoprecipitation, epithelial cell, embryonic kidney cell line, PMID 22174154